Reaction: H2O + (-)-Ureidoglycolate <-> CO2 + 2 NH3 + Glyoxylate (SABIO-RK)

Glycine max: ureidoglycolate amidohydrolase (EC 3.5.1.116).
  H2O + (-)-Ureidoglycolate => NH3 + Glyoxylate + CO2; recombinant; pH 8, 30 °C; kcat/Km((-)-Ureidoglycolate) 4.3e+05 M^-1 s^-1, kcat 17 s^-1, concentration((-)-Ureidoglycolate) 7.5e-05 to 0.0024 M, Km((-)-Ureidoglycolate) 4e-05 M, specific enz. activity 0.0003333 katal g^-1
Oryza sativa: ureidoglycolate amidohydrolase (EC 3.5.1.116).
  (-)-Ureidoglycolate + H2O => NH3 + Glyoxylate + CO2; recombinant; pH 8, 30 °C; kcat 55 s^-1, concentration((-)-Ureidoglycolate) 7.5e-05 to 0.0024 M, Km((-)-Ureidoglycolate) 0.000188 M, kcat/Km((-)-Ureidoglycolate) 2.95e+05 M^-1 s^-1, specific enz. activity 0.001067 katal g^-1